MetaCyc pathway class: Terpenophenolic Biosynthesis

ModelSEED biochemistry holds 38 reactions in this class.

Broader classes: Secondary Metabolite Biosynthesis

Pathways whose reactions all fall in this class (7):
- adlupulone and adhumulone biosynthesis (6 reactions)
- cannabinoid biosynthesis (13 reactions)
- colupulone and cohumulone biosynthesis (7 reactions)
- hyperforin and adhyperforin biosynthesis (8 reactions)
- lupulone and humulone biosynthesis (7 reactions)
- olivetol biosynthesis (5 reactions)
- superpathway of bitter acids biosynthesis (20 reactions)